Pioglitazone (INN)
KEGG drug D08378
Also called: Actos (TN)

## Properties
Formula: C19H20N2O3S
Exact mass: 356.1195
Mol weight: 356.44

## Efficacy
Antidiabetic, Peroxisome proliferator-activated receptor (PPAR) gamma agonist

## Targets
NR1C3 (PPARG)

## Pathways of the targets
PPAR signaling pathway (hsa03320)
AMPK signaling pathway (hsa04152)

## Metabolism
Enzyme: CYP2C8

## Class
Antidiabetic agent
DG01685  Insulin sensitizer
DG01795  PPAR gamma agonist
DG01683  Thiazolidinedione type PPAR agonist
DG02044  Hypoglycemic agent
DG01683  Thiazolidinedione type PPAR agonist
Metabolizing enzyme substrate
DG02918  CYP2C8 substrate

## Classification
Anatomical Therapeutic Chemical (ATC) classification > A ALIMENTARY TRACT AND METABOLISM > A10 DRUGS USED IN DIABETES > A10B BLOOD GLUCOSE LOWERING DRUGS, EXCL. INSULINS > A10BG Thiazolidinediones > A10BG03 Pioglitazone
Drug groups > Antidiabetic agent > DG01685  Insulin sensitizer > DG01795  PPAR gamma agonist > DG01683  Thiazolidinedione type PPAR agonist > DG00117  Pioglitazone
Drug groups > Antidiabetic agent > DG02044  Hypoglycemic agent > DG01683  Thiazolidinedione type PPAR agonist > DG00117  Pioglitazone
Drug groups > Metabolizing enzyme substrate > DG02918  CYP2C8 substrate > DG00117  Pioglitazone
Target-based classification of drugs > Nuclear receptors > Thyroid hormone like receptors > Peroxisome proliferator-activated receptor (PPAR) > NR1C3 (PPARG)
Drug metabolizing enzymes and transporters [br08309.html] > Drug metabolizing enzymes

## Comment
Thiazolidinedione derivative
Same as: C07675
ATC code: A10BG03
Chemical structure group: DG00117
Product (DG00117): D00945<JP/US>
Product (mixture): D09744<JP/US> D09848<JP/US>

## Cross-references
CAS: 111025-46-8
PubChem: 96025064
LigandBox: D08378
NIKKAJI: J866.288F
